Graphic abstract
Cancer-associated fibroblast miR-148a-5p/CALD1/collagen VI pathway promotes proliferation in Helicobacter pylori-positive gastric cancer. Qiuyu Jiang, et al. Cell Oncol (Dordr). 2025 Dec;48(6). PMC12698736, F7

Graphic abstract. In Hp + GC, Hp infection down-regulated miR-148a-5p and up-regulated CALD1 expression by activating the TLR-NFκB signaling pathway in gastric cancer-associated fibroblasts. This activation led to an increased secretion of collagen VI by CAFs, which subsequently promoted GC cell proliferation via tumoral SDC4. Treatment with chemotherapy combining miR-148a-5p agomir might be a promising therapeutic intervention for Hp + GC patients

Possible Homo sapiens genes, matched automatically to the figure's text: HP, CALD1, SDC4
